Reaction class: C1y-C1y:*-*:C1a+C5x+O2x-C1a+C5x+O2x; C1y-C1y:*-*:C1y+C5x+O1a-C1y+C5x+O1a
KEGG reaction class RC01531 (atom-type changes at the reaction centre, the different atoms and the matched atoms)

[Substrate-product pairs]
* GDP-4-dehydro-6-deoxy-D-mannose / GDP-4-keto-6-L-deoxygalactose
* UDP-4-dehydro-6-deoxy-D-glucose / UDP-4-keto-rhamnose
* dTDP-4-dehydro-beta-L-rhamnose / dTDP-4-oxo-6-deoxy-D-glucose

[Reactions]
* GDP-4-dehydro-6-deoxy-D-mannose <=> GDP-4-keto-6-L-deoxygalactose (R07059)
* UDP-4-dehydro-6-deoxy-D-glucose <=> UDP-4-keto-rhamnose (R08704)
* dTDP-4-oxo-6-deoxy-D-glucose <=> dTDP-4-dehydro-beta-L-rhamnose (R06514)

[Pathways]
* Streptomycin biosynthesis (rn00521)
* Polyketide sugar unit biosynthesis (rn00523)
* Biosynthesis of various nucleotide sugars (rn00541)
* Metabolic pathways (rn01100)
* Biosynthesis of secondary metabolites (rn01110)
* Biosynthesis of nucleotide sugars (rn01250)

[Orthologs]
* dTDP-4-dehydrorhamnose 3,5-epimerase [EC:5.1.3.13] (K01790)
* 3,5-epimerase/4-reductase [EC:5.1.3.- 1.1.1.-] (K12451)
* dTDP-4-dehydrorhamnose 3,5-epimerase/reductase [EC:5.1.3.13 1.1.1.133] (K23987)
